Curated chemical-gene interactions, Comparative Toxicogenomics Database
Organism: Homo sapiens

The compound results in increased expression of mRNA:
- GCLC, HMOX1, NFE2L2, NQO1, SRXN1 (PMID 35842135)

The compound results in increased expression of protein:
- NFE2L2 (PMID 35842135)

Interactions in context:
- NFE2L2 protein affects the susceptibility to the compound (PMID 35842135)

Effects on cell and tissue processes:
- the compound results in decreased cellular metabolic process, in HaCaT Cells (PMID 35842135)
- NFE2L2 protein affects the reaction [the compound results in decreased cellular metabolic process], in HaCaT Cells (PMID 35842135)
- the compound affects glutathione metabolic process, in HaCaT Cells (PMID 35842135)
- [the compound affects glutathione metabolic process] which affects the abundance of Glutathione, in HaCaT Cells (PMID 35842135)
- the compound affects reactive oxygen species metabolic process, in HaCaT Cells, Intracellular Space (PMID 35842135)
- [the compound affects reactive oxygen species metabolic process] which results in increased abundance of Reactive Oxygen Species, in HaCaT Cells, Intracellular Space (PMID 35842135)

Compound: chloroacetonitrile (MeSH C069277)
